Pathway figure: BH3-mimetic gossypol and noncytotoxic doses of valproic acid induce apoptosis by suppressing cyclin-A2/Akt/FOXO3a signaling
Paper: The BH3-mimetic gossypol and noncytotoxic doses of valproic acid induce apoptosis by suppressing cyclin-A2/Akt/FOXO3a signaling. Gao-Xiang Zhao, et al. Oncotarget. 2015 Nov 17;6(36):38952-38966. PMC4770749, F9
Candidate Homo sapiens genes, from OCR of the figure and alias matching: CDK2, CCNA2, BAX, FADD

Caption: GOS and VPA co-treatment promotes cyclin A2 degradation via the ubiquitin-proteasome pathway, leading to attenuated Akt signaling. Decreased Akt signaling in turn results in dephosphorylation of FOXO3a and thereby activation of FOXO3a transcriptional activity leading to upregulation of FOXO3a target genes for apoptosis. Furthermore, GOS and VPA decrease the ratio of Bcl-2/Bax, resulting in release of cytochrome c (Cyto c) and activation of caspase-9. GOS and VPA combination also inhibits the expression of survivin. The overall outcome of GOS and VPA co-treatment is the activation of both intrinsic and extrinsic apoptotic pathways, leading to robust apoptosis. The as-yet-uncharacterized processes for GOS+VPA-induced downregulation of cyclin A2 and Bcl-2 are indicated by dotted lines.
